Target: 3-Mercaptopyruvate sulfurtransferase
Class: enzyme
Family: Hydrogen sulphide synthesis
Genes: human MPST; mouse Mpst; rat Mpst

Ligands:
1. I3MT-3 (inhibitor, inhibition; pIC50 5.6; human; PMID 28079151)